MNXR131002: reaction in the MetaNetX namespace

Reaction: L-alanyl-L-leucine = L-Alanyl-D-leucine
Not balanced or not checked.
EC numbers: 5.1.1

The same reaction in each source database:
- SABIO-RK 12010: L-Alanyl-L-leucine = L-Alanyl-D-leucine
